Hmmr
Organism: Mus musculus
Protein name: Hyaluronan mediated motility receptor

Receptors in cell-cell communication lists:
1. Has2 (Hyaluronan synthase 2): listed by Baccin 2020, OmniPath ligrecextra; most lists have ligand and receptor the other way round; membrane ligand; curators' verdict: not expressed; PMID 1376732